MNXR157542: Glucose 1-dehydrogenase (NADPH)

Reaction: D-Glucono-1,5-lactone (MNXM1091624) + NADPH (MNXM738702) = beta-D-glucose (MNXM1364060) + NADP(+) (MNXM5)
Not balanced or not checked.

The same reaction in each source database:
- BiGG GDH2 (Glucose 1-dehydrogenase (NADPH)): H+ + Nicotinamide adenine dinucleotide phosphate - reduced + D-Glucono-1,5-lactone = Nicotinamide adenine dinucleotide phosphate + D-Glucose
